Candidate Homo sapiens genes, from OCR of the figure and alias matching: FAS, PPARA, HMGCR, ABCG1, LDLR, ULK1, PLIN2, PLIN3, APOB, ELF2, ATF6, ATF4

Caption: The pathological pathways involved in the development of liver disease in FHBL include lipid metabolism disorders, endoplasmic reticulum stress, oxidative stress, and autophagy dysfunction, which are interrelated. The key molecular participants are highlighted in the figure. FHBL, familial hypobetalipoproteinemia assembly and secretion defect type 2; SREBP-1c, sterol regulatory element-binding protein 1c; FAS, fatty acid synthase; SCD-1, stearoyl-CoA desaturase-1; CPT-1, carnitine palmitoyltransferase-1; PPARα, peroxisome proliferator-activated receptor alpha; ACC-1, acetyl-CoA carboxylase-1; DGAT, diacylglycerol O-acyltransferase; HMGCR, 3-hydroxy-3-methylglutaryl-CoA reductase; ABCG1, ATP-binding cassette transporter G1; LDLR, low-density lipoprotein receptor; LC3-I/II, microtubule-associated protein 1A/1B-light chain 3; ULK1, unc-51-like autophagy activating kinase 1; PLIN2/3, perilipin 2/3; ER, endoplasmic reticulum; PERK, PKR-like ER kinase; eIF2, eukaryotic initiation factor 2; IRE1, inositol-requiring enzyme 1; ATF6, activating transcription factor 6; ATF4, activating transcription factor 4; CHOP, C/EBP-homologous protein; GRP78, glucose-regulated protein 78; ROS, reactive oxygen species; MDA, malondialdehyde; SOD, superoxide dismutase; GSH/GSSG, glutathione/glutathione disulfide
Paper: Current and Emerging Issues in Familial Hypobetalipoproteinemia-related Steatotic Liver Diseases. Tian-Wen Lou, et al. J Clin Transl Hepatol. 2025 Dec 28;13(12). PMC12745358, F3
Pathway figure: Pathogenic mechanisms of liver disease in FHBL
